creatine-phosphate energy transfer

Organism: Mus musculus
Source: MouseCyc (gene list; steps from MetaCyc)

Identifier: PWY3DJ-471

Genes (8): Vdac3, Vdac2, Vdac1, Slc25a4, Ckmt2, Ckmt1, Ckm, Ckb
